Pathway: lipid IV(A) biosynthesis
Organism: Rhodopseudomonas palustris (strain BisA53)

Class: Glycolipid biosynthesis

Sub-pathway: lipid IV(A) from (3R)-3-hydroxytetradecanoyl-[acyl-carrier-protein] and UDP-N-acetyl-alpha-D-glucosamine
Step 6 of 6: Tetraacyldisaccharide 4'-kinase, gene lpxK (RPE_0881), UniProt Q07T97, EC 2.7.1.130
  a lipid A disaccharide + ATP = a lipid IVA + ADP + H(+) [RHEA:67840]
  Function: Transfers the gamma-phosphate of ATP to the 4'-position of a tetraacyldisaccharide 1-phosphate intermediate (termed DS-1-P) to form tetraacyldisaccharide 1,4'-bis-phosphate (lipid IVA).
  Evidence for the pathway: by sequence model
